G protein-coupled receptor 160
KEGG ortholog K08438
Symbol: GPR160

[Functional classification]
- KEGG Orthology (KO) > Brite Hierarchies > Protein families: signaling and cellular processes > G protein-coupled receptors
- G protein-coupled receptors > Rhodopsin family > Others > Orphan GPCRs / unclassified GPCRs

[Genes in model organisms]
- Homo sapiens (human): GPR160
- Mus musculus (house mouse): Gpr160
- Rattus norvegicus (rat): Gpr160
- Danio rerio (zebrafish): gpr160

[Cross-references]
- TC: 9.A.14.19.1

[References]
- Conklin D et al. Mining of assembled expressed sequence tag (EST) data for protein families: application to the G protein-coupled receptor superfamily. Brief Bioinform 1:93-9 (2000) doi:10.1093/bib/1.1.93
- Zhou C et al. G protein-coupled receptor GPR160 is associated with apoptosis and cell cycle arrest of prostate cancer cells. Oncotarget 7:12823-39 (2016) doi:10.18632/oncotarget.7313
